Park2: innate immunity interactions
Curated in InnateDB. Organism: Mus musculus.

- Park2 interacts with Irf8 (physical association; Park2 dna). chromatin immunoprecipitation array, macrophage, ascites, PMID 21731497